Relations of Homo sapiens LINC02880 in Comparative Toxicogenomics Database, through Pathway Commons

LINC02880 is affected by benzo[a]pyrene [PMID 27901495].